Regulon: NagR regulon
Species: Clostridium botulinum A str. ATCC 3502
Database: RegPrecise 3
Biological process: N-acetylglucosamine utilization
Regulator family: GntR/Others
Regulator locus tag: CBO2835
Regulog: NagR - Clostridia-1
Regulator type: Transcription factor
Size: 3 genes in 1 operons
Method: comparative genomics reconstruction; positions are relative to the first gene's start codon

Regulated operons:
- nagR-nagA-nagB. Site: AAATTGGTATATACAACATA at -202 (score 6.2). Genes: nagR (CBO2835): Transcriptional regulator of N-Acetylglucosamine utilization, GntR family; nagA (CBO2834): N-acetylglucosamine-6-phosphate deacetylase (EC 3.5.1.25); nagB (CBO2833): Glucosamine-6-phosphate deaminase (EC 3.5.99.6).
